Protein: Lin28a (lin-28 homolog A)
Species: Mus musculus
Database: PhosphoSitePlus regulatory sites
Protein type: Nucleolus; RNA-binding; Translation
UniProt: Q8K3Y3

Modified sites with a known effect (1):
- S200 phosphorylation: EEEEEIHsPALLPEA | function: activity, inhibited | process: cell growth, inhibited; cell differentiation, induced | note: increase in let7a and let7g miRNA and decrease in cyclin D1 levels | PMID 28179426
